MYO6: innate immunity interactions
Curated in InnateDB. Organism: Homo sapiens.

CDH1 physically interacts with MYO6 (physical interaction). coimmunoprecipitation, epithelial cell, breast adenocarcinoma cell line, PMID 17664339
Complex of 3 interactors (physical interaction). coimmunoprecipitation, epithelial cell, breast adenocarcinoma cell line, PMID 17664339